Bis-noryangonin (cpd08870) in ModelSEED biochemistry

formula C13H9O4, charge -1, mass 229.0; SMILES O=c1cc([O-])cc(/C=C/c2ccc(O)cc2)o1; InChIKey ORVQWHLMVLOZPX-ZZXKWVIFSA-M

Synonyms: BNY

KEGG C12085; MetaCyc CPD-6956

Formed in:
- H+ + 2 Malonyl-CoA + 4-Coumaroyl-CoA => 3 CoA + 2 CO2 + Bis-noryangonin (rxn24315, EC 2.3.1.-)
- (6E)-7-(4-hydroxyphenyl)-3,5-dioxohept-6-enoyl-[styrylpyrone synthase] <=> H+ + Bis-noryangonin + Polyketide-ACP-Proteins (rxn57929)
Consumed in:
- 2 S-Adenosyl-L-methionine + Bis-noryangonin <=> 2 S-Adenosyl-homocysteine + H+ + Yangonin (rxn58006)